TRIM40: innate immunity interactions
Curated in InnateDB. Organism: Homo sapiens.

- APP interacts with TRIM40 (physical association). protein array, PMID 21832049